Organism: Arthroderma otae (strain ATCC MYA-4605 / CBS 113480) (Microsporum canis)

Member: Non-reducing polyketide synthase nscA, gene nscA, UniProt C5FM57, EC 2.3.1.-
  Cofactors: pantetheine 4'-phosphate
  Function: Non-reducing polyketide synthase; part of the gene cluster that mediates the biosynthesis of neosartoricin B, a prenylated anthracenone that probably exhibits T-cell antiproliferative activity, suggestive of a physiological role as an immunosuppressive agent (PubMed:23368997, PubMed:23758576). The non-reducing polyketide synthase nscA probably synthesizes and cyclizes the decaketide backbone (By similarity). The hydrolase nscB then mediates the product release through hydrolysis followed by spontaneous decarboxylation (By similarity). The prenyltransferase nscD catalyzes the addition of the dimethylallyl group to the aromatic C5 (By similarity). The FAD-dependent monooxygenase nscC is then responsible for the stereospecific hydroxylation at C2 (By similarity). Neosartoricin B can be converted into two additional compounds neosartoricins C and D (By similarity). Neosartoricin C is a spirocyclic compound that is cyclized through the attack of C3 hydroxyl on C14, followed by dehydration (By similarity). On the other hand, neosartoricin D is a further cyclized compound in which attack of C2 on C14 in neosartoricin C results in the formation of the acetal-containing dioxabicyclo-octanone ring (By similarity). Both of these compounds are novel and possibly represent related metabolites of the gene cluster (By similarity).
  Evidence for the pathway: by similarity
Member: Lactamase-like protein nscB, gene nscB, UniProt C5FM60, EC 3.1.-.-
  Cofactors: Zn(2+)
  Function: Lactamase-like protein; part of the gene cluster that mediates the biosynthesis of neosartoricin B, a prenylated anthracenone that probably exhibits T-cell antiproliferative activity, suggestive of a physiological role as an immunosuppressive agent (PubMed:23368997, PubMed:23758576). The non-reducing polyketide synthase nscA probably synthesizes and cyclizes the decaketide backbone (By similarity). The hydrolase nscB then mediates the product release through hydrolysis followed by spontaneous decarboxylation (By similarity). The prenyltransferase nscD catalyzes the addition of the dimethylallyl group to the aromatic C5 (By similarity). The FAD-dependent monooxygenase nscC is then responsible for the stereospecific hydroxylation at C2 (By similarity). Neosartoricin B can be converted into two additional compounds neosartoricins C and D (By similarity). Neosartoricin C is a spirocyclic compound that is cyclized through the attack of C3 hydroxyl on C14, followed by dehydration (By similarity). On the other hand, neosartoricin D is a further cyclized compound in which attack of C2 on C14 in neosartoricin C results in the formation of the acetal-containing dioxabicyclo-octanone ring (By similarity). Both of these compounds are novel and possibly represent related metabolites of the gene cluster (By similarity).
  Evidence for the pathway: curator inference (PMID:23758576)
Member: FAD-dependent monooxygenase nscC, gene nscC, UniProt C5FM59, EC 1.-.-.-
  Cofactors: FAD
  Function: FAD-dependent monooxygenase; part of the gene cluster that mediates the biosynthesis of neosartoricin B, a prenylated anthracenone that probably exhibits T-cell antiproliferative activity, suggestive of a physiological role as an immunosuppressive agent (PubMed:23368997, PubMed:23758576). The non-reducing polyketide synthase nscA probably synthesizes and cyclizes the decaketide backbone (By similarity). The hydrolase nscB then mediates the product release through hydrolysis followed by spontaneous decarboxylation (By similarity). The prenyltransferase nscD catalyzes the addition of the dimethylallyl group to the aromatic C5 (By similarity). The FAD-dependent monooxygenase nscC is then responsible for the stereospecific hydroxylation at C2 (By similarity). Neosartoricin B can be converted into two additional compounds neosartoricins C and D (By similarity). Neosartoricin C is a spirocyclic compound that is cyclized through the attack of C3 hydroxyl on C14, followed by dehydration (By similarity). On the other hand, neosartoricin D is a further cyclized compound in which attack of C2 on C14 in neosartoricin C results in the formation of the acetal-containing dioxabicyclo-octanone ring (By similarity). Both of these compounds are novel and possibly represent related metabolites of the gene cluster (By similarity).
  Evidence for the pathway: curator inference (PMID:23758576)
Member: Prenyltransferase nscD, gene nscD, UniProt C5FM58, EC 2.5.1.-
  Function: Prenyltransferase; part of the gene cluster that mediates the biosynthesis of neosartoricin B, a prenylated anthracenone that probably exhibits T-cell antiproliferative activity, suggestive of a physiological role as an immunosuppressive agent (PubMed:23368997, PubMed:23758576). The non-reducing polyketide synthase nscA probably synthesizes and cyclizes the decaketide backbone (By similarity). The hydrolase nscB then mediates the product release through hydrolysis followed by spontaneous decarboxylation (By similarity). The prenyltransferase nscD catalyzes the addition of the dimethylallyl group to the aromatic C5 (By similarity). The FAD-dependent monooxygenase nscC is then responsible for the stereospecific hydroxylation at C2 (By similarity). Neosartoricin B can be converted into two additional compounds neosartoricins C and D (By similarity). Neosartoricin C is a spirocyclic compound that is cyclized through the attack of C3 hydroxyl on C14, followed by dehydration (By similarity). On the other hand, neosartoricin D is a further cyclized compound in which attack of C2 on C14 in neosartoricin C results in the formation of the acetal-containing dioxabicyclo-octanone ring (By similarity). Both of these compounds are novel and possibly represent related metabolites of the gene cluster (By similarity).
  Evidence for the pathway: curator inference (PMID:23758576)

Pathway: Secondary metabolite biosynthesis in Arthroderma otae (strain ATCC MYA-4605 / CBS 113480) (Microsporum canis).
